L-tryptophan degradation to 2-amino-3-carboxymuconate semialdehyde (PWY-5651)

Organism: Pseudomonas aeruginosa PAO1
Source: PAMDB

Proteins
kynurenine formamidase, KynB (kynB, PA2081)

Metabolites
Hydrogen ion; Water; NADPH; Oxygen; NADP+; formate; L-Alanine; 3-hydroxyanthranilate; L-Tryptophan; L-kynurenine; aminocarboxymuconate semialdehyde; N-formylkynurenine; 3-hydroxy-L-kynurenine